Pathway figure: A new DG-signaling pathway involving SMSr and DGKD
Paper: Sphingomyelin synthase-related protein generates diacylglycerol via the hydrolysis of glycerophospholipids in the absence of ceramide. Chiaki Murakami, et al. J Biol Chem. 2021;296:100454. PMC7988496, F8

Caption: Model for a new DG-signaling pathway involving SMSr and DGKδ. In the present study, we demonstrated that SMSr displayed PAP, PI-PLC, PE-PLC, PC-PLC, and PG-PLC activities that were stronger than the CPE synthase activity (). Moreover, the SMSr exhibited a substrate specificity for SFA- and/or MUFA-containing PA and PC molecular species, but not PUFA-containing PA and PC. It is possible that SMSr preferably hydrolyzes SFA- and/or MUFA-containing glycerophospholipids independent of the ceramide. Previously, we reported that SMSr and DGKδ functionally interact via their SAMDs (). Taken together, it is possible that there is a new mammalian DG-signaling pathway consisting of SMSr and DGKδ independent of the PI(4,5)P2cycle.
